# lymphocyte-specific protein 1
KEGG ortholog K14957
Symbol: LSP1

Pathways:
  C-type lectin receptor signaling pathway (map04625)
  Tuberculosis (map05152)

Genes in model organisms:
  Homo sapiens (human): LSP1
  Mus musculus (house mouse): Lsp1
  Rattus norvegicus (rat): Lsp1

References:
  Wu Y et al. MAPKAPK2-mediated LSP1 phosphorylation and FMLP-induced neutrophil polarization. Biochem Biophys Res Commun 358:170-5 (2007) doi:10.1016/j.bbrc.2007.04.104
  Kadiyala RK et al. Molecular cloning and characterization of WP34, a phosphorylated human lymphocyte differentiation and activation antigen. Eur J Immunol 20:2417-23 (1990) PMID:2174784
